Chorismate synthase (gene AROC, UniProt A7H187, HMDBP12952); also called CS, 5-enolpyruvylshikimate-3-phosphate phospholyase

Organism: Campylobacter curvus 525.92
EC: 4.2.3.5
Specific function: Catalyzes the anti-1,4-elimination of the C-3 phosphate and the C-6 proR hydrogen from 5-enolpyruvylshikimate-3-phosphate (EPSP) to yield chorismate, which is the branch point compound that serves as the starting substrate for the three terminal pathways of aromatic amino acid biosynthesis. This reaction introduces a second double bond into the aromatic ring system.
Domains: Chorismate_synt (PF01264)

Pathways:
Biosynthesis of amino acids (map01230); Biosynthesis of secondary metabolites (map01110); chorismate biosynthesis; Phenylalanine, tyrosine and tryptophan biosynthesis (map00400)

Associated metabolites:
D-Erythrose

Gene Ontology:
Biological process: cellular amino acid biosynthetic process; aromatic amino acid family biosynthetic process; chorismate biosynthetic process
Molecular function: chorismate synthase activity